bhlha15 (ZFIN:ZDB-GENE-070803-3)
Organism: Danio rerio
Type: Gene Ontology causal activity model

Annotated activities:
- bhlha15 acts causally upstream of or within exocrine pancreas development [direct assay: PMID 17531198]